fatty acid enol ester, N-tetradecanoyl tyrosine biosynthetic gene cluster from uncultured bacterium CSLC2 (MIBiG BGC0001591)

Organism: uncultured bacterium CSLC2 (NCBI taxon 1091571)
Biosynthetic class: other
Locus: JF429413.1
Annotation: completeness unknown, quality questionable.

Compounds
fatty acid enol ester
N-tetradecanoyl tyrosine: C21H35NO4, 365.2566 Da; SMILES CCCCCCCCCCCC(=O)N[C@@H](Cc1ccc(O)cc1)C(O)O

Genes, in cluster order
AEQ20519.1 (269 aa, - strand): glutamate racemase protein
AEQ20520.1 (102 aa, - strand): hypothetical protein
AEQ20521.1 (492 aa, - strand): translation initiation factor IF-2 protein. predicted role: biosynthetic, additional
AEQ20522.1 (290 aa, + strand): cysteine desulfurase DndA. predicted role: biosynthetic, additional; domain order Aminotran_5
AEQ20523.1 (250 aa, + strand): hypothetical protein
AEQ20524.1 (894 aa, + strand): ATP-dependent chaperone ClpB. predicted role: other
AEQ20525.1 (56 aa, + strand): 50S ribosomal protein L33
AAM97294.2 (220 aa, - strand): SGNH hydrolase subfamily protein
AAM97295.1 (244 aa, - strand): SGNH hydrolase subfamily protein
AAM97296.1 (519 aa, - strand): RND family efflux transporter MFP subunit. predicted role: transport
AAM97297.1 (234 aa, - strand): lipoprotein releasing system ATP-binding protein LolD. predicted role: transport
AAM97298.1 (432 aa, - strand): ABC-type transport system permease component LolE
AAM97299.2 (311 aa, - strand): fatty acid desaturase
AAM97300.1 (534 aa, - strand): FAD/FMN-containing dehydrogenase. predicted role: other
AAM97301.2 (303 aa, - strand): adenine nucleotide alpha hydrolase superfamily protein
AEQ20526.1 (78 aa, - strand): RNP-1 like RNA-binding domain protein
AAM97302.2 (289 aa, + strand): ThiF/MoeB/HesA family E1-like protein. predicted role: biosynthetic, additional; domains ThiF
AAM97303.1 (214 aa, + strand): 1-acyl-sn-glycerol-3-phosphate acyltransferase
AAM97304.2 (136 aa, + strand): 4'-phosphopantetheinyl transferase. predicted role: biosynthetic, additional; domain order ACPS
AAM97305.1 (93 aa, + strand): acyl carrier protein. predicted role: biosynthetic, additional; domain order PP-binding
AAM97306.1 (196 aa, + strand): long-chain N-acyl amino acid synthase. predicted role: biosynthetic; domains NasY
AEQ20527.1 (215 aa, - strand): DedA membrane associated protein
AEQ20528.1 (139 aa, - strand): hypothetical protein
AEQ20529.1 (313 aa, + strand): hypothetical protein
AEQ20530.1 (197 aa, + strand): hypothetical protein
AEQ20531.1 (303 aa, - strand): tRNA delta(2)-isopentenylpyrophosphate transferase
AEQ20532.1 (219 aa, + strand): peroxiredoxin. predicted role: biosynthetic, additional
AEQ20533.1 (326 aa, + strand): ParB-like partition protein
AEQ20534.1 (532 aa, - strand): (p)ppGpp synthetase
AEQ20535.1 (789 aa, - strand): DNA topoisomerase I

References: PMID 12188643, PMID 15528554, PMID 21840974